hsa-miR-588
Mus musculus, miRTarBase

Content: experimentally tested microRNA to target interactions; genes are those of the organism named

Weak evidence from HITS-CLIP聽, PMID 24038734 (1):
- Tgfbr3 (transforming growth factor, beta receptor III)
